Cyclooxygenase inhibition leading to reproductive dysfunction
Adverse outcome pathway 63, AOP-Wiki. Short name: Cyclooxygenase inhibition  1

Events in order:
1. Molecular initiating event: Inhibition, Cyclooxygenase activity [molecular level]
2. Key event: Reduced, Prostaglandins, ovary [organ level]
3. Key event: Decrease, Ovulation [organ level]
4. Adverse outcome: Reduced, Reproductive Success [individual level]
5. Adverse outcome: Decrease, Population growth rate [population level]

Causal links:
- Inhibition, Cyclooxygenase activity -> Reduced, Prostaglandins, ovary (adjacent)
- Reduced, Prostaglandins, ovary -> Decrease, Ovulation (adjacent, evidence moderate, quantitative understanding low)
- Decrease, Ovulation -> Reduced, Reproductive Success (adjacent, evidence high, quantitative understanding moderate)
- Reduced, Reproductive Success -> Decrease, Population growth rate (adjacent, evidence moderate, quantitative understanding low)

Taxa (evidence): goldfish (moderate), human, mouse, rat
Life stages: Adult, reproductively mature (high)
Sex: Female (high)

Evidence for chemical initiation (Inhibition, Cyclooxygenase activity):
Non-steroidal anti-inflammatory drugs have been specifically designed to inhibit cyclooxygenase active site of PTGS; these mechanisms of inhibition are well characterized (Simmons et al, 2004). NSAIDs interfere with COX site via multiple mechanisms including competitive inhibition (most NSAIDs compete for active site with arachidonic acid) and covalent modification (irreversible acetylation) of COX (e.g., aspirin) (Simmons et al., 2004; Willoughby et al., 2011). NSAIDs display different levels of selectivity for the COX-1 vs. COX-2 isoforms (Simmons et al., 2004). Majority of NSAIDs inhibit both isoforms (with variable levels of selectivity for COX-1 vs. COX-2), but several have been designed to preferentially inhibit COX-2 (Bacchi et al., 2012). Recently, COX-1 specific inhibitors have been developed and their therapeutic potential is being explored (Liedtke et al., 2012). Most extensive evidence regarding chemical initiation of this event comes from the mammalian literature and relates to NSAIDs.
In addition to NSAIDs, common environmental contaminants of diverse chemical structures and uses (e.g., parabens, phthalates, benzophenones) have been postulated to inhibit prostaglandin synthesis via COX inhibition (Kristensen et al., 2011). U.S. EPA’s high throughput screening program (ACToR, epa.gov) indicated COX as a frequent contaminant target - 61% of 143 tested chemicals inhibited COX-1 and 59% of 106 inhibited COX-2 activity. Several chemicals were either similar in potency (e.g., monobutylphthalate) or more potent than NSAIDs (e.g., insecticide emamectin benzoate and industrial intermediary 1-Chloro-4-nitrobenzene were more potent inhibitors of COX2 than NSAID celecoxib, which was specifically designed to inhibit COX-2). Mechanisms of inhibition for these chemicals are not well elucidated.

Regulatory relevance (Decrease, Population growth rate):
Maintenance of sustainable fish and wildlife populations (i.e., adequate to ensure long-term delivery of valued ecosystem services) is a widely accepted regulatory goal upon which risk assessments and risk management decisions are based.